Reaction: 8 NADH + 9 acetyl-CoA + 7 H(+) + NADP(+) + 8 H2O2 = (9Z)-octadecenoyl-CoA + 8 CoA + 8 O2 + NADPH + 8 NAD(+) + 8 H2O
Mass and charge balanced.

The same reaction in each source database:
- BiGG: 9 Acetyl-CoA + 8 Hydrogen peroxide + 7 H+ + 8 Nicotinamide adenine dinucleotide - reduced + Nicotinamide adenine dinucleotide phosphate = 8 Coenzyme A + 8 H2O H2O + 8 Nicotinamide adenine dinucleotide + Nicotinamide adenine dinucleotide phosphate - reduced + 8 O2 O2 + Octadecenoyl-CoA (n-C18:1CoA)
- ModelSEED: 8 H2O + 8 NAD + NADPH + 8 O2 + 8 CoA + Octadecenoyl-CoA = 8 NADH + NADP + 9 Acetyl-CoA + 8 H2O2 + 8 H+
- VMH: Nicotinamide adenine dinucleotide phosphate - reduced + 8 O2 + 8 Water + 8 Nicotinamide adenine dinucleotide + 8 Coenzyme A + Octadecenoyl-CoA (n-C18:1CoA) => 7 h + Nicotinamide adenine dinucleotide phosphate + 8 Nicotinamide adenine dinucleotide - reduced + 8 Hydrogen peroxide + 9 Acetyl-CoA

Names: Fatty acid oxidation; FAO181p_even; Fatty acid oxidation (double bond on even num. carbon)

Source identifiers: BiGG FAO181p_even, ModelSEED rxn09468, VMH FAO181E
MetaNetX MNXR136048
